Reaction: NADP+ + 3alpha-Hydroxy-5beta-androstan-17-one <-> H+ + NADPH + 5beta-Androstane-3,17-dione (SABIO-RK)
Pathways: Steroid hormone biosynthesis
KEGG Reaction: R04310
MetaNetX Reaction: MNXR148644

Homo sapiens: 3alpha-hydroxysteroid dehydrogenase (A-specific) (EC 1.1.1.213), AKR1C2 (P52895). Source: Structural and functional comparison of two human liver dihydrodiol dehydrogenases associated with 3 alpha-hydroxysteroid dehydrogenase activity (PMID 1554355).
  - NADP+ + 3alpha-Hydroxy-5beta-androstan-17-one => NADPH + H+ + 5beta-Androstane-3,17-dione; tissue liver; rate law Michaelis-Menten; pH 7.4, 25 °C; kcat 0.0015 s^-1, concentration(3alpha-Hydroxy-5beta-androstan-17-one) 5e-06 M, concentration(NADP+) 0.00025 M
  - NADPH + H+ + 5beta-Androstane-3,17-dione => NADP+ + 3alpha-Hydroxy-5beta-androstan-17-one; tissue liver; rate law Michaelis-Menten; pH 7.4, 25 °C; concentration(NADPH) 0.0001 M, Km(5beta-Androstane-3,17-dione) 3e-07 M, kcat 0.01033 s^-1
Homo sapiens: 3alpha-hydroxysteroid dehydrogenase (B-specific) (EC 1.1.1.50), AKR1C4 (P17516). Source: Structural and functional comparison of two human liver dihydrodiol dehydrogenases associated with 3 alpha-hydroxysteroid dehydrogenase activity (PMID 1554355).
  - NADP+ + 3alpha-Hydroxy-5beta-androstan-17-one => 5beta-Androstane-3,17-dione + NADPH + H+; tissue liver; rate law Michaelis-Menten; pH 7.4, 25 °C; concentration(NADP+) 0.00025 M, kcat 0.07833 s^-1, Km(3alpha-Hydroxy-5beta-androstan-17-one) 1.4e-06 M
  - NADPH + H+ + 5beta-Androstane-3,17-dione => 3alpha-Hydroxy-5beta-androstan-17-one + NADP+; tissue liver; rate law Michaelis-Menten; pH 7.4, 25 °C; kcat 0.08 s^-1, concentration(NADPH) 0.0001 M, Km(5beta-Androstane-3,17-dione) 6e-07 M
Mesocricetus auratus: 3alpha-hydroxysteroid dehydrogenase (A-specific) (EC 1.1.1.213). Source: Demonstration of 3 alpha(17 beta)-hydroxysteroid dehydrogenase distinct from 3 alpha-hydroxysteroid dehydrogenase in hamster liver (PMID 2317205).
  - 3alpha-Hydroxy-5beta-androstan-17-one + NADP+ => NADPH + 5beta-Androstane-3,17-dione + H+; tissue liver; rate law Michaelis-Menten; pH 7.5, 25 °C; Km(3alpha-Hydroxy-5beta-androstan-17-one) 1.2e-05 M, kcat/Km(3alpha-Hydroxy-5beta-androstan-17-one) 1.117e+05 M^-1 s^-1, concentration(3alpha-Hydroxy-5beta-androstan-17-one) 2.4e-06 to 2.4e-05 M, concentration(NADP+) 0.0005 M, kcat 1.333 s^-1
  - H+ + NADPH + 5beta-Androstane-3,17-dione => NADP+ + 3alpha-Hydroxy-5beta-androstan-17-one; tissue liver; rate law Michaelis-Menten; pH 7.5, 25 °C; concentration(NADPH) 0.0001 M, concentration(5beta-Androstane-3,17-dione) 2e-07 to 2e-06 M, kcat/Km(5beta-Androstane-3,17-dione) 4.5e+05 M^-1 s^-1, Km(5beta-Androstane-3,17-dione) 1e-06 M, kcat 0.45 s^-1
Mus musculus: carbonyl reductase (NADPH) (EC 1.1.1.184).
  - NADPH + 5beta-Androstane-3,17-dione + H+ => NADP+ + 3alpha-Hydroxy-5beta-androstan-17-one; rate law Michaelis-Menten; pH 7, 25 °C; concentration(NADPH) 0.0001 M, Vmax 8.734e-05 katal g^-1, Vmax/Km(5beta-Androstane-3,17-dione) 3.633 katal M^-1 g^-1, Km(5beta-Androstane-3,17-dione) 2.4e-05 M
Mus musculus: carbonyl reductase (NADPH) (EC 1.1.1.184), Cbr2 (P08074). Source: Enzymatic characteristics and subcellular distribution of a short-chain dehydrogenase/reductase family protein, P26h, in hamster testis and epididymis (PMID 11141073).
  - NADP+ + 3alpha-Hydroxy-5beta-androstan-17-one => 5beta-Androstane-3,17-dione + NADPH + H+; tissue lung; concentration(5beta-Androstane-3alpha-ol-17-one) 5e-05 M, Vmax 3.333e-07 katal g^-1, concentration(NADP+) 0.00025 M
Mus musculus: 3(or 17)alpha-hydroxysteroid dehydrogenase (EC 1.1.1.209), Akr1c21 (Q91WR5). Source: Characterization of two isoforms of mouse 3(17)alpha-hydroxysteroid dehydrogenases of the aldo-keto reductase family (PMID 15577209).
  - 3alpha-Hydroxy-5beta-androstan-17-one + NADP+ => 5beta-Androstane-3,17-dione + H+ + NADPH; tissue kidney; rate law Michaelis-Menten; recombinant; pH 7, 25 °C; kcat/Km(3alpha-Hydroxy-5beta-androstan-17-one) 2.167e+05 M^-1 s^-1, concentration(NADP+) 0.00025 M, Km(3alpha-Hydroxy-5beta-androstan-17-one) 5e-07 M, kcat 0.1117 s^-1
  - 3alpha-Hydroxy-5beta-androstan-17-one + NADP+ => NADPH + 5beta-Androstane-3,17-dione + H+; tissue kidney; rate law Michaelis-Menten; recombinant; pH 7, 25 °C; kcat 0.1217 s^-1, Km(3alpha-Hydroxy-5beta-androstan-17-one) 4e-07 M, kcat/Km(3alpha-Hydroxy-5beta-androstan-17-one) 3e+05 M^-1 s^-1, concentration(NADP+) 0.00025 M
  - 5beta-Androstane-3,17-dione + NADPH + H+ => 3alpha-Hydroxy-5beta-androstan-17-one + NADP+; tissue kidney; rate law Michaelis-Menten; recombinant; pH 7, 25 °C; kcat 0.2833 s^-1, Km(5beta-Androstane-3,17-dione) 1e-06 M, kcat/Km(5beta-Androstane-3,17-dione) 2.833e+05 M^-1 s^-1, concentration(NADPH) 0.0001 M
  - NADPH + 5beta-Androstane-3,17-dione + H+ => NADP+ + 3alpha-Hydroxy-5beta-androstan-17-one; tissue kidney; rate law Michaelis-Menten; recombinant; pH 7, 25 °C; kcat/Km(5beta-Androstane-3,17-dione) 4.833e+05 M^-1 s^-1, concentration(NADPH) 0.0001 M, Km(5beta-Androstane-3,17-dione) 7e-07 M, kcat 0.3333 s^-1
Mus musculus: 3alpha-hydroxysteroid dehydrogenase (B-specific) (EC 1.1.1.50). Source: Purification and characterization of NADP+-dependent 3 alpha-hydroxysteroid dehydrogenase from mouse liver cytosol (PMID 3170514).
  - NADP+ + 3alpha-Hydroxy-5beta-androstan-17-one => 5beta-Androstane-3,17-dione + NADPH + H+; tissue liver; rate law Michaelis-Menten; pH 9.5, 25 °C; Km(3alpha-Hydroxy-5beta-androstan-17-one) 2.5e-05 M, Vmax/Km(3alpha-Hydroxy-5beta-androstan-17-one) 9.1 katal M^-1 g^-1, concentration(NADP+) 0.00025 M, Vmax 0.0002267 mol s^-1 g^-1
  - H+ + NADPH + 5beta-Androstane-3,17-dione => 3alpha-Hydroxy-5beta-androstan-17-one + NADP+; tissue liver; rate law Michaelis-Menten; pH 7, 25 °C; Vmax 2.267e-05 mol s^-1 g^-1, Vmax/Km(5beta-Androstane-3,17-dione) 64.67 katal M^-1 g^-1, concentration(NADPH) 7.5e-05 M, Km(5beta-Androstane-3,17-dione) 3.5e-07 M
Oryctolagus cuniculus: carbonyl reductase (NADPH) (EC 1.1.1.184).
  - 3alpha-Hydroxy-5beta-androstan-17-one + NADP+ => NADPH + 5beta-Androstane-3,17-dione + H+; rate law Michaelis-Menten; pH 10, 25 °C; concentration(NADP+) 0.00016 M, Km(3alpha-Hydroxy-5beta-androstan-17-one) 0.00013 M, concentration(3alpha-Hydroxy-5beta-androstan-17-one) 0 to 0.001 M, Vmax 7.667e-06 mol s^-1 g^-1
  - 5beta-Androstane-3,17-dione + NADPH + H+ => 3alpha-Hydroxy-5beta-androstan-17-one + NADP+; rate law Michaelis-Menten; pH 5.4, 25 °C; Km(5beta-Androstane-3,17-dione) 0.00021 M, Vmax 6.333e-05 mol s^-1 g^-1, concentration(5beta-Androstane-3,17-dione) 0 to 0.001 M, concentration(NADPH) 8e-05 M
Rattus norvegicus: carbonyl reductase (NADPH) (EC 1.1.1.184), Dcxr (Q920P0). Source: Identification of amino acid residues involved in substrate recognition of L-xylulose reductase by site-directed mutagenesis (PMID 12604240).
  - NADPH + 5beta-Androstane-3,17-dione => NADP+ + 3alpha-Hydroxy-5beta-androstan-17-one; Km(5beta-Androstane-3,17-dione) 2.3e-05 M, Vmax/Km(5beta-Androstane-3,17-dione) 1.667 katal M^-1 g^-1, Vmax 3.833e-05 katal g^-1
  - 5beta-Androstane-3,17-dione + NADPH => NADP+ + 3alpha-Hydroxy-5beta-androstan-17-one; Km(5beta-Androstane-3,17-dione) 2.1e-05 M, Vmax/Km(5beta-Androstane-3,17-dione) 6.667 katal M^-1 g^-1, Vmax 0.00014 katal g^-1
Rattus norvegicus: 3alpha-hydroxysteroid dehydrogenase (A-specific) (EC 1.1.1.213), Akr1c9 (P23457). Source: Identification of 7 alpha,12 alpha-dihydroxy-5 beta-cholestan-3-one 3 alpha-hydroxysteroid dehydrogenase (PMID 3459552).
  - 5beta-Androstane-3,17-dione + H+ + NADPH => 3alpha-Hydroxy-5beta-androstan-17-one + NADP+; tissue liver; rate law Michaelis-Menten; recombinant; pH 7.4, 30 °C; concentration(NADPH) 0.0001 M, kcat 0.48 s^-1, kcat/Km(5beta-Androstane-3,17-dione) 9.6e+05 M^-1 s^-1, concentration(5beta-Androstane-3,17-dione) 0 to 0.0001 M, Km(5beta-Androstane-3,17-dione) 5e-07 M